MNXR104309: Selenocysteine---tRNA ligase

Reaction: diphosphate + AMP + Ser-tRNA(Sec) polyanion = ATP + L-serine + TRNA(SeCys)
Not balanced or not checked.
Compounds:
- diphosphate (MNXM11; chebi:33019), HO7P2, charge -3, SMILES [H]OP(=O)([O-])OP(=O)([O-])[O-]
- AMP (MNXM728294; chebi:456215), C10H12N5O7P, charge -2, SMILES NC1=NC=NC2=C1N=CN2[C@@H]1O[C@H](COP(=O)([O-])[O-])[C@@H](O)[C@H]1O
- Ser-tRNA(Sec) polyanion (MNXM90476; chebi:74589), C18H28NO18P2*3, charge -2, SMILES [*][C@@H]1O[C@H](COP(=O)([O-])O[C@H]2[C@@H](O)[C@H]([*])O[C@@H]2COP(=O)([O-])O[C@H]2[C@@H](O)[C@H]([*])O[C@@H]2CO)[C@@H](OC(=O)[C@@H](N)CO)[C@H]1O
- ATP (MNXM3; chebi:30616), C10H12N5O13P3, charge -4, SMILES NC1=NC=NC2=C1N=CN2[C@@H]1O[C@H](COP(=O)([O-])OP(=O)([O-])OP(=O)([O-])[O-])[C@@H](O)[C@H]1O
- L-serine (MNXM737787; chebi:33384), C3H7NO3, charge 0, SMILES [NH3+][C@@H](CO)C(=O)[O-]
- TRNA(SeCys) (MNXM93990; biggM:trnasecys), C10H12N5O3*, charge 0, SMILES [*]CC1OC(N2C=NC3=C2N=CN=C3N)C(O)C1O
EC numbers: 6.1.1.11 (serine--tRNA ligase)

The same reaction in each source database:
- BiGG SECYSTL (Selenocysteine---tRNA ligase): AMP C10H12N5O7P + Diphosphate + L-Seryl-tRNA(Sec) = ATP C10H12N5O13P3 + L-Serine + TRNA(SeCys)
- BiGG SECYSTL_h (Selenocysteine-tRNA ligase, chloroplast): AMP C10H12N5O7P + Diphosphate + L-Seryl-tRNA(Sec) = ATP C10H12N5O13P3 + L-Serine + TRNA(SeCys)
- BiGG SERTRS2 (Seryl-tRNA synthetase (selenocystein)): AMP C10H12N5O7P + Diphosphate + L-Seryl-tRNA(Sec) = ATP C10H12N5O13P3 + L-Serine + TRNA(SeCys)
- ModelSEED rxn09249 (Seryl-tRNA synthetase (selenocystein); SERTRS2; selenocysteine---tRNA ligase): ATP + L-Serine + tRNA(SeCys) = PPi + AMP + L-Seryl-tRNA(Sec)
- ModelSEED rxn35491 (selenocysteine---tRNA ligase; R_SECYSTL; Seryl-tRNA synthetase (selenocystein)): ATP + L-Serine + tRNA(SeCys) = PPi + AMP + L-Seryl-tRNA(Sec)
